MNXR191735: reaction in the MetaNetX namespace

Reaction: 2 dichlorocarbene + 2 chloride + Acceptor = 2 trichloromethyl(.) + a reduced two electron carrier
Not balanced or not checked.
Compounds:
- dichlorocarbene (MNXM1107421; seedM:cpd25102), CCl2, charge 0, SMILES ClCCl
- chloride (MNXM735978; chebi:17996), Cl, charge -1, SMILES [Cl-]
- Acceptor (MNXM8975; keggC:C00028)
- trichloromethyl(.) (MNXM1112470; chebi:30737), CCl3, charge 0, SMILES Cl[C](Cl)Cl
- a reduced two electron carrier (MNXM36; metacycM:Donor-H2), H4*, charge 0, SMILES [H][*]([H])([H])[H]

The same reaction in each source database:
- ModelSEED rxn47833: 2 trichloromethyl radical + Donor-H2 = 2 H+ + 2 Cl- + Acceptor + 2 dichlorocarbene
